ModelSEED biochemistry: compounds

2-(glutathion-S-yl)-3-(4-nitrophenyl)propanoate (cpd33568): formula C19H22N4O10S, charge -2, mass 498.464; SMILES [NH3+][C@@H](CCC(=O)N[C@@H](CSC(Cc1ccc([N+](=O)[O-])cc1)C(=O)[O-])C(=O)NCC(=O)[O-])C(=O)[O-]; InChIKey TUKINTUYICBBAJ-RFHHWMCGSA-L; MetaCyc CPD-21210; reaction: GSH + 2-bromo-3-(4-nitrophenyl)propanoate <=> H+ + HBr + 2-(glutathion-S-yl)-3-(4-nitrophenyl)propanoate (rxn41910)
L-alanine-p-nitroanilide (cpd33569): formula C9H12N3O3, charge 1, mass 210.212; SMILES C[C@H]([NH3+])C(=O)Nc1ccc([N+](=O)[O-])cc1; InChIKey PXFUDSMGEYRNNC-LURJTMIESA-O; MetaCyc CPD-21238
1-O-methyl-beta-L-arabinopyranose (cpd33570): formula C6H12O5, charge 0, mass 164.158; SMILES CO[C@H]1OC[C@H](O)[C@H](O)[C@H]1O; InChIKey ZBDGHWFPLXXWRD-AZGQCCRYSA-N; MetaCyc CPD-15093
(4Z,8Z,12Z)-4,8,12-trimethyl-16-oxoheptadeca-4,8,12-trienal (cpd33571): formula C20H32O2, charge 0, mass 304.472; SMILES CC(=O)CC/C=C(/C)CC/C=C(/C)CC/C=C(/C)CCC=O; InChIKey VEMIDANMYLCLBB-OTKPYNIXSA-N; MetaCyc CPD-20493; reaction: O2 + cis-14-isoprene <=> (4Z,8Z,12Z,16Z,20Z)-4,8,12,16,20-pentamethyl-24-oxopentacosa-4,8,12,16,20-pentaenal + (4Z,8Z,12Z)-4,8,12-trimethyl-16-oxoheptadeca-4,8,12-trienal + (4Z,8Z,12Z,16Z,20Z,24Z)-4,8,12,16,20,24-hexamethyl-28-oxononacosa-4,8,12,16,20,24-hexaenal + (4Z,8Z,12Z,16Z)-4,8,12,16-tetramethyl-20-oxohenicosa-4,8,12,16-tetraenal (rxn43823)
(3E,7E)-dolabella-3,7-dien-18-ol (cpd33572): formula C20H34O, charge 0, mass 290.488; SMILES C/C1=C\C[C@@]2(C)CC[C@@H](C(C)(C)O)[C@@H]2CC/C(C)=C/CC1; InChIKey OEBBSSBZPLXOHC-HJHANVIFSA-N; synonyms (1R,3E,7E,11S,12R)-dolabella-3,7-diene-18-ol; 2-[(1R,3aR,5E,9E,12aS)-3a,6,10-trimethyl-1,2,3,3a,4,7,8,11,12,12a-decahydrocyclopenta[11]annulen-1-yl]propan-2-ol; MetaCyc CPD-20109; ChEBI 137565; reaction: H2O + Geranylgeranyl diphosphate <=> PPi + (3E,7E)-dolabella-3,7-dien-18-ol (rxn45771)
adhumulone (cpd33574): formula C21H29O5, charge -1, mass 361.457; SMILES CCC(C)C(=O)C1=C([O-])C(CC=C(C)C)=C(O)[C@](O)(CC=C(C)C)C1=O; InChIKey LDXMPKMQIKGJFN-OKKPIIHCSA-M; MetaCyc CPD-19791; reaction: O2 + Donor-H2 + 4,6--diprenylphlormethylbutanophenone <=> H2O + Acceptor + adhumulone (rxn42334)
labda-7,13(16),14-triene (cpd33575): formula C20H32, charge 0, mass 272.473; SMILES C=CC(=C)CC[C@H]1C(C)=CC[C@H]2C(C)(C)CCC[C@]12C; InChIKey KRSHQVOXPYIJQR-CMKODMSKSA-N; synonyms (4aS,5S,8aS)-1,1,4a,6-tetramethyl-5-(3-methylidenepent-4-en-1-yl)-1,2,3,4,4a,5,8,8a-octahydronaphthalene; MetaCyc CPD-20449; ChEBI 138301; reaction: (13E)-labda-7,13-dien-15-yl diphosphate => PPi + labda-7,13(16),14-triene (rxn47702)
illudinine (cpd33576): formula C15H14NO3, charge -1, mass 256.28; SMILES CC1(C)Cc2c(c(C(=O)[O-])c3ccncc3c2O)C1; InChIKey RUKMJOPQKBQMHB-UHFFFAOYSA-M; MetaCyc CPD-20161
(2R,4R,6R,8R)-2,4,6,8-tetramethylhexacosanoate (cpd33577): formula C30H59O2, charge -1, mass 451.795; SMILES CCCCCCCCCCCCCCCCCC[C@@H](C)C[C@@H](C)C[C@@H](C)C[C@@H](C)C(=O)[O-]; InChIKey WHWKFYHCPWFJGC-CXDXLJMYSA-M; synonyms (2R,4R,6R,8R)-2,4,6,8-tetramethylhexacosanoic acid; C30 mycocerosate; C30 mycocerosic acid; MetaCyc CPD-18569; reaction: H2O + C30-mycocerosyl-MAS <=> H+ + ACP + (2R,4R,6R,8R)-2,4,6,8-tetramethylhexacosanoate (rxn45906)
beta-isocomene (cpd33578): formula C15H24, charge 0, mass 204.355; SMILES C=C1C[C@]2(C)CCCC23[C@H](C)CC[C@@]13C; InChIKey KPKLYXVMHOVJJL-LKWLHFCZSA-N; MetaCyc CPD-14798
(12E)-labda-8(17),12,14-triene (cpd33582): formula C20H32, charge 0, mass 272.473; SMILES C=C/C(C)=C/C[C@H]1C(=C)CC[C@H]2C(C)(C)CCC[C@]12C; InChIKey VJVMMXUPZGOBSN-DIUMXTPXSA-N; synonyms (4aS,5S,8aS)-1,1,4a-trimethyl-6-methylidene-5-[(2E)-3-methylpenta-2,4-dien-1-yl]decahydronaphthalene; 5alpha,9beta,10alpha-labda-8(17),12E,14-triene; 8(17),12E,14-Labdatriene; MetaCyc CPD-20450; ChEBI 138302; reaction: Copalyl diphosphate => PPi + (12E)-labda-8(17),12,14-triene (rxn46392)
2-octadecanoyl-sn-glycerol 3-phosphate (cpd33583): formula C21H41O7P, charge -2, mass 436.524; SMILES CCCCCCCCCCCCCCCCCC(=O)O[C@H](CO)COP(=O)([O-])[O-]; InChIKey RPAOEHFOGLEBTJ-HXUWFJFHSA-L; synonyms 2-stearoyl-sn-glycerol 3-phosphate; MetaCyc CPD-17274
carbapenem (cpd33584): formula C6H7NO, charge 0, mass 109.127; SMILES O=C1C[C@H]2CC=CN12; InChIKey YZBQHRLRFGPBSL-RXMQYKEDSA-N; MetaCyc CPD-15520
N-methylwelwitindolinone C isonitrile (cpd33586): formula C22H21ClN2O2, charge 0, mass 380.873; SMILES [C-]#[N+][C@]12C(=O)[C@H](C=C(Cl)[C@@]1(C)C=C)C(C)(C)[C@H]1C(=O)N(C)c3cccc2c31; InChIKey XIXVXXYJRITWPP-YLBNWIERSA-N; MetaCyc CPD-20815
SF2575 (cpd33588): formula C41H43NO14, charge -2, mass 775.805; SMILES C/C=C(/C)C(=O)O[C@H]1[C@H](O)CC(c2ccc3c(c2O)C([O-])=C2C(=O)C4(OC)C(=O)/C(=C(/N)[O-])C(=O)[C@H](CC(=O)c5ccccc5O)C4CC2[C@@]3(C)OC)O[C@@H]1C; InChIKey ATZURDHTTPSALK-LUPAPQLLSA-L; MetaCyc CPD-19287
1-decanesulfonate (cpd33589): formula C10H21O3S, charge -1, mass 221.334; SMILES CCCCCCCCCCS(=O)(=O)[O-]; InChIKey KVGOXGQSTGQXDD-UHFFFAOYSA-M; synonyms decane-1-sulfonate; MetaCyc CPD0-2546
(1S,2S)-1-amino-2-ethylcyclopropanecarboxylate (cpd33590): formula C6H11NO2, charge 0, mass 129.158; SMILES CC[C@H]1C[C@@]1([NH3+])C(=O)[O-]; InChIKey RLHIWMRQDUCBDO-NJGYIYPDSA-N; synonyms (1S,2S)-1-amino-2-ethylcyclopropanecarboxylic acid; (1S,2S)-coronamate; (1S,2S)-coronamic acid; MetaCyc CPD-17526
2Z-octadecenoate (cpd33591): formula C18H33O2, charge -1, mass 281.457; SMILES CCCCCCCCCCCCCCC/C=C\C(=O)[O-]; InChIKey LKOVPWSSZFDYPG-MSUUIHNZSA-M; synonyms (2Z)-octadec-2-enoate; MetaCyc CPD-16711
Co-methyl-Co-5-hydroxybenzimidazolylcob(I)amide 5'-phosphate (cpd33595): formula C61H86CoN13O18P2, charge -2, mass 1410.304; SMILES CC1=C2[N]3[C@@H]4[C@H](CC(N)=O)[C@@]2(C)CCC(=O)NC[C@@H](C)OP(=O)([O-])O[C@H]2[C@@H](O)[C@H](O[C@@H]2COP(=O)([O-])[O-])n2c[n+](c5cc(O)ccc52)[Co-3]325([CH3])[N+]3=C1[C@@H](CCC(N)=O)C(C)(C)C3=CC1=[N+]2C(=C(C)C2=[N+]5[C@]4(C)[C@@](C)(CC(N)=O)[C@@H]2CCC(N)=O)[C@@](C)(CC(N)=O)[C@@H]1CCC(N)=O; InChIKey IZRURGIIFPXLHV-CXCINMATSA-K; synonyms Coalpha-[alpha-(5-hydroxybenzimidazolyl)]-Cobeta-methylcobamide 5'-phosphate; MetaCyc CPD-20854
[aryl-carrier protein] group (cpd33596): synonyms aryl-carrier protein; MetaCyc Aryl-Carrier-Protein-Group
nickel (I) porphinoid (cpd33598): formula C42H46N6NiO13, charge -5, mass 902.566; SMILES C[C@@]12CC(=O)N[C@@]13C[C@H]1[C@@H](CCC(=O)[O-])[C@](C)(CC(N)=O)C4=[N+]1[Ni-3]15[N]6C(=CC(=[N+]31)[C@H]2CCC(=O)[O-])[C@@H](CC(=O)[O-])[C@H](CCC(=O)[O-])C6=C1C(=O)CC[C@@H]2C1=[N+]5C(C4)[C@H]2CC(=O)[O-]; InChIKey UHHFYBWRHHOEPA-IBZGGEKESA-J; synonyms reduced coenzyme F430; reduced cofactor F430; reduced factor F430; MetaCyc CPD-17456
tripyrrole (cpd33599): formula C24H24N3O4, charge -1, mass 418.471; SMILES C=CC1=C(C)/C(=C/c2[nH]c(/C=C3\NC(=O)C(CCC(=O)[O-])=C3C)c(C)c2C=C)NC1=O; InChIKey UGHFLNCLMPTZEQ-PZRYXVKFSA-M; MetaCyc CPD-18929; reaction: 2 O2 + H2O2 + Heme + 2 H+ + Acceptor <=> 2 CO + Fe+3 + Donor-H2 + tripyrrole + hematinate (rxn45431)
2-O-alpha-D-glucosyl trehalose (cpd33600): formula C18H32O16, charge 0, mass 504.441; SMILES OC[C@H]1O[C@H](O[C@H]2O[C@H](CO)[C@@H](O)[C@H](O)[C@H]2O[C@H]2O[C@H](CO)[C@@H](O)[C@H](O)[C@H]2O)[C@H](O)[C@@H](O)[C@@H]1O; InChIKey ZZQBFMYCMRVZFG-CFCQXFMMSA-N; synonyms O-alpha-D-glucopyranosyl-(1&harr,2)-alpha-D-glucopyranosyl-alpha-D-glucopyranoside; O-alpha-D-glucopyranosyl-(1<->2)-alpha-D-glucopyranosyl-alpha-D-glucopyranoside; selaginose; MetaCyc CPD-16572; reaction: Phosphate + 2-O-alpha-D-glucosyl trehalose <=> beta-D-Glucose 1-phosphate + TRHL (rxn43770)
yersinopine (cpd33601): formula C13H19N4O6, charge -1, mass 327.316; SMILES CC([NH2+][C@@H](CC[NH2+][C@@H](Cc1c[nH]cn1)C(=O)[O-])C(=O)[O-])C(=O)[O-]; InChIKey WLNNYKMTYVPSDL-IVNRZZHDSA-M; MetaCyc CPD-21435; ChEBI 143224; reaction: H2O + NADP + yersinopine <=> NADPH + Pyruvate + 2 H+ + (2S)-2-amino-4-{[(1S)-1-carboxy-2-(1H-imidazol-4-yl)ethyl]amino}butanoate (rxn45923)
2-(3-benzoylphenyl)-3,5,7-trihydroxychromen-4-one (cpd33602): formula C22H13O6, charge -1, mass 372.333; SMILES O=C(c1ccccc1)c1cccc(-c2oc3cc([O-])cc(O)c3c(=O)c2O)c1; InChIKey ZSVFHCCTKLLREN-UHFFFAOYSA-M; synonyms BPKae; MetaCyc CPD-15122
beta-D-idopyranose (cpd33603): formula C6H12O6, charge 0, mass 180.157; SMILES OC[C@H]1O[C@@H](O)[C@@H](O)[C@H](O)[C@H]1O; InChIKey WQZGKKKJIJFFOK-FDROIEKHSA-N; MetaCyc CPD-15757
armillaridin (cpd33604): formula C24H29ClO6, charge 0, mass 448.942; SMILES COc1cc(O)c(C(=O)O[C@@H]2C[C@]3(C)[C@H]4CC(C)(C)C[C@H]4C=C(C=O)[C@]23O)c(C)c1Cl; InChIKey QETHRCCHQRWBIJ-OXKPQTCESA-N; MetaCyc CPD-20179
mesoheme (cpd33606): formula C34H34FeN4O4, charge -2, mass 618.514; SMILES CCC1=C(C)C2=[N+]3C1=Cc1c(C)c(CCC(=O)[O-])c4[n]1[Fe-2]31[n]3c(c(C)c(CC)c3=C2)=CC2=[N+]1C(=C4)C(CCC(=O)[O-])=C2C; InChIKey WUWYLLSATWGBJB-RGGAHWMASA-L; MetaCyc CPD-19712
ambiguine B (cpd33607): formula C26H31ClN2O, charge 0, mass 422.997; SMILES [C-]#[N+][C@H]1[C@@](C)(C=C)[C@H](Cl)C[C@@H]2C(C)(C)c3cccc4[nH]c(C(C)(C)C=C)c(c34)[C@]21O; InChIKey XNSXDDHLEKKURV-PJYKFWTKSA-N; MetaCyc CPD-20778; reaction: O2 + 2-Oxoglutarate + H+ + Cl- + ambiguine C => H2O + CO2 + Succinate + ambiguine B (rxn44057)
ethyl (2R)-2-hydroxy-4-methylpentanoate (cpd33609): formula C8H16O3, charge 0, mass 160.213; SMILES CCOC(=O)[C@H](O)CC(C)C; InChIKey QRHOWVDPHIXNEN-SSDOTTSWSA-N; synonyms ethyl-(R)-leucate; ethyl-D-leucate; MetaCyc CPD-18931
N-bromoacetyl-beta-D-glucopyranosylamine (cpd33611): formula C8H14BrNO6, charge 0, mass 300.106; SMILES O=C(CBr)N[C@@H]1[C@@H](O)[C@H](O)[C@@H](CO)O[C@H]1O; InChIKey WOSGOBKGQFRKCM-PNAXYBNRSA-N; MetaCyc CPD-19578
[4-(5-methylhexanoyl)-5-oxo-2H-furan-3-yl]methyl phosphate (cpd33613): formula C12H17O7P, charge -2, mass 304.236; SMILES CC(C)CCCC(=O)C1=C(COP(=O)([O-])[O-])COC1=O; InChIKey PRIZOUVQORUAFY-UHFFFAOYSA-L; MetaCyc CPD-19934
(3R,4R)-3-[(1R)-1-hydroxybutyl]-4-(hydroxymethyl)oxolan-2-one (cpd33614): formula C9H16O4, charge 0, mass 188.223; SMILES CCC[C@@H](O)[C@@H]1C(=O)OC[C@H]1CO; InChIKey QXCJMSMGYHDDLQ-BWZBUEFSSA-N; synonyms IM-2; MetaCyc CPD-19915
2'-hydroxy 3,6,7,3',4'-pentamethylquercetagetin (cpd33617): formula C20H20O9, charge 0, mass 404.373; SMILES COc1ccc(-c2oc3cc(OC)c(OC)c(O)c3c(=O)c2OC)c(O)c1OC; InChIKey AVIGOTPVCIAGID-UHFFFAOYSA-N; MetaCyc CPD-14862; reaction: S-Adenosyl-L-methionine + 2'-hydroxy 3,6,7,4'-tetramethylquercetagetin <=> S-Adenosyl-homocysteine + H+ + 2'-hydroxy 3,6,7,3',4'-pentamethylquercetagetin (rxn48346)
aspoquinolone A (cpd33618): formula C27H31NO6, charge 0, mass 465.545; SMILES COc1ccc([C@@]2(O)c3c(ccc(/C=C/[C@@]4(C)OC(C)(C)[C@@H]5C[C@@H]54)c3O)NC(=O)[C@@H]2OC)cc1; InChIKey AISVMTZASACEBH-RSVMIURYSA-N; synonyms (3R,4R)-4,5-dihydroxy-3-methoxy-4-(4-methoxyphenyl)-6-[(E)-2-[(1S,2R,5R)-2,4,4-trimethyl-3-oxabicyclo[3.1.0]hexan-2-yl]ethenyl]-1,3-dihydroquinolin-2-one; MetaCyc CPD-18303; reaction: (2E,4E)-1-(3,3-dimethyloxiran-2-yl)-3-methylhex-2,4-dien-6-yl-quinolinone B => aspoquinolone A (rxn58368)
roridan A (cpd33620): formula C30H42O8, charge 0, mass 530.657; SMILES CC1=CC2OC3C[C@H]4OC(=O)/C=C\C=C\C([C@@H](C)O)OCC[C@@H](C)[C@H](O)C(=O)CC[C@@]2(CC1)[C@]4(C)C31CO1; InChIKey CSVXXRIFENAXTL-XTKBQGMSSA-N; synonyms roridin A; MetaCyc CPD-18597
illudiolone (cpd33621): formula C14H22O3, charge 0, mass 238.326; SMILES CC1(CO)C[C@@H]2[C@@H]3CC[C@@H]3[C@](C)(O)C(=O)[C@@H]2C1; InChIKey BGMMXBDKDVGHCD-JDBKDSLVSA-N; MetaCyc CPD-20158
4-acetamido-4,6-dideoxy-D-glucose (cpd33624): formula C8H15NO5, charge 0, mass 205.21; SMILES CC(=O)N[C@H]1[C@H](O)[C@@H](O)C(O)O[C@@H]1C; InChIKey LMIZXKMXHCOVTQ-IANFNVNHSA-N; synonyms N-acetylviosamine; MetaCyc CPD-14794
1-hexadecanoyl-2-{12-[(7-nitro-2,1,3-benzoxadiazol-4-yl)amino]dodecanoyl}-sn-glycero-3-phosphocholine (cpd33625): formula C43H79N5O11P, charge 1, mass 870.074; SMILES CCCCCCCCCCCCCCCC(=O)OC[C@H](COP(=O)([O-])OCC[N+](C)(C)C)OC(=O)CCCCCCCCCCC[NH2+]Cc1ccc(N(O)O)c2nonc12; InChIKey ZIJONOOHXONYAK-KXQOOQHDSA-O; synonyms 12-NBD-PC; MetaCyc CPD-21244